Curated chemical-gene interactions, Comparative Toxicogenomics Database
Organism: Mus musculus

The compound deficiency results in increased expression of protein:
- Abcb7, Acaa2, Acad8, Actr3b, Agk, Arsb, Asl, Asns, Aup1, Cbr3, Cd34, Cdipt, Chmp3, Cpne4, Cygb, Dcakd, Efnb1, Ergic1, Fbxo22, Gba2, Gclc, Ghitm, Gpnmb, Gria3, Gsk3b, Gstm5, Hdac1, Impdh1, Ipo9, Lpgat1, Lpl, Lrrc14, Mrpl30, Mrpl37, Mttp, Mtx2, Nav1, mt-Nd4, Nsdhl, Nucks1, Oard1, Ociad1, Ociad2, Plpp6, Pomc, Porcn, Ppp2cb, Ptdss1, Ptges2, Qars1, Rasa2, Rnaseh2b, Rps6ka2, Slc25a19, Slc6a4, Spg11, Stat2, Stk39, Tagln, Ttr, Tusc2, Wars1, Zfr (PMID 40770094)

The compound deficiency results in decreased expression of protein:
- Ankrd27, Apcs, Bcas1, C3, Cdh10, Cep170, Cpe, Cyc1, Dbnl, Dync1i2, Eef1a1, Eef1e1, Eef1g, Efhd2, Eif1b, Eprs1, Exoc6, Fga, Fkbp3, Gfap, Glo1, Gpx4, H1f3, H1f5, H2az2, H4c8, Hbb-b1, Hnrnpd, Hnrnpdl, Hpx, Ighg3, Igkc, Ina, Ist1, Kng1, Lmnb1, Lrfn2, Metap1, Ndufa10, Nefl, Nop56, Olfm1, Parp1, Plp1, Psip1, Psmd3, Rbmx, Rfc3, Rpn1, Rps12, Rps24, S100a11, S100a6, Sarnp, Scrn3, Sf1, Sh3bgrl, Snca, Srsf3, Stmn1, Tfcp2, Tma7, Vim (PMID 40770094)

The compound deficiency results in decreased expression of mRNA:
- Btbd9, Dlgap3, Dlgap4, Grik1, Grik3, Grm3, Homer1, Lrrk2, Mag, Mbp, Mef2c, Mog, Opalin, Plp1 (PMID 40770094)

The compound deficiency affects the expression of mRNA:
- Abca1, Abca7, Adam10, Apoe, Bin1, Cd33, Clu, H2-Eb1, Inpp5d, Picalm, Trem2 (PMID 40770094)

The compound results in increased expression of protein:
- Lef1, Pax8, Tcf7, Wnt4 (PMID 17329570)
- Ctnnb1 (PMID 19621015)
- Hmox1 (PMID 18619545)
- Il1b (PMID 30695037)
- Il2 (PMID 10880530)
- Pla2g4a (PMID 17594078)
- Slc17a6 (PMID 18155072)
- Slc17a7 (PMID 16111724)

The compound deficiency results in increased secretion of protein:
- Ccl3, Ccl4, Ccl5, Csf3, Cxcl2, Il6, Tnf (PMID 40770094)

The compound results in decreased expression of mRNA:
- Il1b, Tnf (PMID 30695037)
- Ogg1, Rad18 (PMID 22641096)
- Grik2 (PMID 19596362)
- Slc9a1 (PMID 18506424)

The compound results in increased expression of mRNA:
- Il10, Il6 (PMID 30695037)
- Pla2g4a (PMID 17594078)
- Slc17a6 (PMID 18155072)
- Slc17a7 (PMID 16111724)

The compound results in decreased expression of protein:
- Aqp2, Slc14a2 (PMID 25006961)
- Grik2 (PMID 19596362)

The compound results in increased activity of protein:
- Cat (PMID 18187119)
- Nfe2l2 (PMID 18619545)
- Slc9a1 (PMID 18506424)

The compound deficiency affects the localization of protein:
- Ctnnb1 (PMID 40770094)

The compound deficiency results in increased expression of mRNA:
- Gsk3b (PMID 40770094)

The compound results in decreased activity of protein:
- Gsk3b (PMID 19621015)

The compound affects the expression of mRNA:
- Hhex (PMID 19638421)

The compound results in increased degradation of protein alternative form:
- Map3k8 (PMID 19159680)

The compound deficiency results in increased phosphorylation of protein:
- Mapt (PMID 40770094)

The compound results in increased degradation of protein:
- Nfkb1 (PMID 19159680)

Interactions in context:
- the compound inhibits the reaction [APP protein binds to APP protein] (PMID 19621015)
- the compound inhibits the reaction [Deamino Arginine Vasopressin results in increased expression of AQP2 mRNA] (PMID 16495377)
- the compound inhibits the reaction [Deamino Arginine Vasopressin results in increased expression of AQP2 protein] (PMID 16495377)
- PRKCA gene mutant form inhibits the reaction [the compound results in decreased expression of AQP2 protein] (PMID 25006961)
- Chir 99021 inhibits the reaction [the compound deficiency results in increased secretion of CCL3 protein] (PMID 40770094)
- Chir 99021 inhibits the reaction [the compound deficiency results in increased secretion of CCL4 protein] (PMID 40770094)
- Chir 99021 inhibits the reaction [the compound deficiency results in increased secretion of CCL5 protein] (PMID 40770094)
- TP53 affects the reaction [the compound results in increased expression of CDKN1A protein] (PMID 11337498)
- Chir 99021 inhibits the reaction [the compound deficiency results in increased secretion of CSF3 protein] (PMID 40770094)
- Chir 99021 inhibits the reaction [the compound deficiency results in increased secretion of CXCL2 protein] (PMID 40770094)
- [the compound results in decreased activity of GSK3B protein] which results in increased activity of MTOR protein (PMID 17921520)
- [the compound results in decreased activity of GSK3B protein] which results in increased activity of NFE2L2 protein (PMID 18619545)
- the compound results in increased phosphorylation of and results in decreased activity of GSK3B protein (PMID 19328817)
- Folic Acid inhibits the reaction [the compound affects the expression of HHEX mRNA] (PMID 19638421)
- Inositol promotes the reaction [Folic Acid inhibits the reaction [the compound affects the expression of HHEX mRNA]] (PMID 19638421)
- [the compound Chloride results in increased abundance of the compound] inhibits the reaction [Dextroamphetamine results in increased expression of IDO1 protein] (PMID 31760073)
- the compound inhibits the reaction [Olanzapine results in decreased expression of IL10 protein] (PMID 30695037)
- the compound inhibits the reaction [Lipopolysaccharides results in increased expression of IL12B mRNA] (PMID 19159680)
- the compound inhibits the reaction [Olanzapine results in increased expression of IL1B mRNA] (PMID 30695037)
- the compound inhibits the reaction [Olanzapine results in increased expression of IL1B protein] (PMID 30695037)
- Chir 99021 inhibits the reaction [the compound deficiency results in increased secretion of IL6 protein] (PMID 40770094)
- the compound inhibits the reaction [Lipopolysaccharides results in increased expression of IL6 mRNA] (PMID 19159680)
- the compound inhibits the reaction [Olanzapine results in increased expression of IL6 mRNA] (PMID 30695037)
- the compound inhibits the reaction [Olanzapine results in increased expression of IL6 protein] (PMID 30695037)
- IMPA1 protein results in decreased susceptibility to the compound (PMID 17460611)
- [the compound results in increased phosphorylation of and results in increased activity of MAP3K8 protein] which results in increased phosphorylation of MAP2K1 protein (PMID 19159680)
- the compound promotes the reaction [Lipopolysaccharides results in increased phosphorylation of and results in increased activity of MAP3K8 protein] (PMID 19159680)
- [the compound results in increased degradation of NFKB1 protein] inhibits the reaction [NFKB1 protein binds to MAP3K8 protein] (PMID 19159680)
- the compound results in increased phosphorylation of and results in increased activity of MAP3K8 protein (PMID 19159680)
- the compound promotes the reaction [Lipopolysaccharides results in increased phosphorylation of and results in increased activity of MAPK1 protein] (PMID 19159680)
- the compound results in increased phosphorylation of and results in increased activity of MAPK1 protein (PMID 19159680)
- the compound promotes the reaction [Lipopolysaccharides results in increased phosphorylation of and results in increased activity of MAPK3 protein] (PMID 19159680)
- the compound results in increased phosphorylation of and results in increased activity of MAPK3 protein (PMID 19159680)
- Chir 99021 inhibits the reaction [the compound deficiency results in increased phosphorylation of MAPT protein] (PMID 40770094)
- the compound inhibits the reaction [Lipopolysaccharides results in increased activity of and results in increased localization of NFKB1 protein] (PMID 19159680)
- 2-(2-amino-3-methoxyphenyl)-4H-1-benzopyran-4-one promotes the reaction [the compound inhibits the reaction [Corticosterone results in increased activity of NR3C1 protein]] (PMID 15249158)
- the compound inhibits the reaction [Corticosterone results in increased activity of NR3C1 protein] (PMID 15249158)
- PRKCA gene mutant form inhibits the reaction [the compound results in decreased expression of SLC14A2 protein] (PMID 25006961)
- PRKCA gene mutant form results in decreased susceptibility to the compound (PMID 25006961)
- PRKCA gene results in increased susceptibility to the compound (PMID 25006961)
- the compound promotes the reaction [Lipopolysaccharides results in increased localization of REL protein] (PMID 19159680)
- the compound inhibits the reaction [Lipopolysaccharides results in increased activity of and results in increased localization of RELA protein] (PMID 19159680)
- the compound inhibits the reaction [SLC13A2 protein results in increased uptake of Citric Acid] (PMID 12826022)
- [the compound Chloride results in increased abundance of the compound] inhibits the reaction [Dextroamphetamine results in decreased activity of SOD2 protein] (PMID 31760073)
- Chir 99021 inhibits the reaction [the compound deficiency results in increased secretion of TNF protein] (PMID 40770094)
- the compound inhibits the reaction [Olanzapine results in increased expression of TNF mRNA] (PMID 30695037)
- the compound inhibits the reaction [Olanzapine results in increased expression of TNF protein] (PMID 30695037)
- TRPC6 protein results in increased transport of the compound (PMID 11179201)
- [the compound Chloride results in increased abundance of the compound] inhibits the reaction [Hydrocortisone results in increased expression of TSC22D3 mRNA] (PMID 29957541)

Effects on cell and tissue processes:
- [the compound results in decreased activity of GSK3B protein] which results in decreased apoptotic process, in Neural Stem Cells (PMID 14534419)
- the compound results in decreased apoptotic process, in Retina, Photoreceptor Cells (PMID 18785550)
- 3-methyladenine inhibits the reaction [the compound results in increased autophagy], in Embryonic Structures, Fibroblasts, Cells, Cultured (PMID 19183256)
- 3-methyladenine inhibits the reaction [the compound results in increased autophagy], in Neurons, Cell Line, Tumor (PMID 19183256)
- [the compound results in decreased abundance of Inositol] which results in increased autophagy, in Embryonic Structures, Fibroblasts, Cells, Cultured (PMID 17921520)
- [[the compound results in decreased activity of GSK3B protein] which results in increased activity of MTOR protein] which results in decreased autophagy, in Embryonic Structures, Fibroblasts, Cells, Cultured (PMID 17921520)
- the compound results in increased autophagy, in Embryonic Structures, Fibroblasts, Cells, Cultured (PMID 17921520, 19183256)
- the compound results in increased autophagy, in Neurons, Cell Line, Tumor (PMID 19183256)
- the compound results in increased autophagy (PMID 18250315)
- Sirolimus promotes the reaction [the compound results in increased autophagy], in Embryonic Structures, Fibroblasts, Cells, Cultured (PMID 19183256)
- Sirolimus promotes the reaction [the compound results in increased autophagy], in Neurons, Cell Line, Tumor (PMID 19183256)
- [the compound Chloride results in increased abundance of the compound] inhibits the reaction [Dextroamphetamine results in increased calcium import into the mitochondrion], in Prefrontal Cortex, Mitochondria (PMID 31760073)
- [the compound co-treated with sulforaphane] inhibits the reaction [Kainic Acid results in increased cell death], in Hippocampus (PMID 18619545)
- NFE2L2 gene mutant form inhibits the reaction [[the compound co-treated with sulforaphane] inhibits the reaction [Kainic Acid results in increased cell death]], in Hippocampus (PMID 18619545)
- the compound inhibits the reaction [MOG protein alternative form results in increased cell differentiation], in Lymph Nodes, T-Lymphocytes (PMID 18566399)
- the compound inhibits the reaction [MOG protein alternative form results in increased cell differentiation], in Spleen, T-Lymphocytes (PMID 18566399)
- the compound inhibits the reaction [GSK3B protein results in decreased cell population proliferation], in T-Lymphocytes (PMID 10880530)
- the compound inhibits the reaction [MOG protein alternative form results in increased cell population proliferation], in Lymph Nodes, Leukocytes, Mononuclear (PMID 18566399)
- the compound inhibits the reaction [MOG protein alternative form results in increased cell population proliferation], in Spleen, Leukocytes, Mononuclear (PMID 18566399)
- the compound results in increased cell population proliferation, in Cerebral Ventricles (PMID 19298631)
- [the compound results in increased expression of IL2 protein] inhibits the reaction [GSK3B protein results in decreased cell population proliferation], in T-Lymphocytes (PMID 10880530)
- the compound inhibits the reaction [DIXDC1 gene mutant form results in decreased dendritic spine development], in Brain, Pyramidal Cells (PMID 27752079)
- [the compound Chloride results in increased abundance of the compound] inhibits the reaction [Dextroamphetamine results in decreased glutathione peroxidase activity], in Prefrontal Cortex, Mitochondria (PMID 31760073)
- [the compound Chloride results in increased abundance of the compound] inhibits the reaction [Dextroamphetamine results in decreased glutathione peroxidase activity], in Prefrontal Cortex, Cytosol (PMID 31760073)
- [the compound Chloride results in increased abundance of the compound] inhibits the reaction [[Dextroamphetamine results in increased lipid catabolic process] which results in increased abundance of 4-hydroxy-2-nonenal], in Prefrontal Cortex, Mitochondria (PMID 31760073)
- [the compound Chloride results in increased abundance of the compound] inhibits the reaction [[Dextroamphetamine results in increased lipid catabolic process] which results in increased abundance of 4-hydroxy-2-nonenal], in Prefrontal Cortex, Cytosol (PMID 31760073)
- [the compound Chloride results in increased abundance of the compound] inhibits the reaction [Dextroamphetamine results in increased locomotion involved in locomotory behavior] (PMID 31760073)
- the compound results in increased membrane lipid catabolic process, in Kidney (PMID 18187119)
- the compound deficiency results in decreased memory, in Brain (PMID 40770094)
- the compound results in increased mesenchymal cell differentiation involved in kidney development, in Kidney, Mesoderm, Microphysiological Systems (PMID 17329570)
- the compound deficiency results in decreased microglial cell activation, in Microglia (PMID 40770094)
- [the compound Chloride results in increased abundance of the compound] inhibits the reaction [Dextroamphetamine results in decreased NADH dehydrogenase (ubiquinone) activity], in Prefrontal Cortex, Mitochondria (PMID 31760073)
- [the compound deficiency results in increased positive regulation of amyloid-beta formation] which results in increased abundance of amyloid beta-protein (1-42), in Brain (PMID 40770094)
- [the compound deficiency results in increased positive regulation of amyloid-beta formation] which results in increased expression of APP protein alternative form, in Brain (PMID 40770094)
- the compound promotes the reaction [Olanzapine results in increased positive regulation of macrophage proliferation], in RAW 264.7 Cells (PMID 30695037)
- the compound results in increased positive regulation of macrophage proliferation, in RAW 264.7 Cells (PMID 30695037)
- Olanzapine promotes the reaction [the compound results in increased positive regulation of macrophage proliferation], in RAW 264.7 Cells (PMID 30695037)
- the compound results in increased positive regulation of necrotic cell death, in Kidney, Mesoderm, Microphysiological Systems (PMID 17329570)
- the compound inhibits the reaction [Olanzapine results in increased positive regulation of nitric oxide biosynthetic process], in RAW 264.7 Cells (PMID 30695037)
- the compound inhibits the reaction [Olanzapine results in increased positive regulation of reactive oxygen species biosynthetic process], in RAW 264.7 Cells (PMID 30695037)
- the compound results in increased positive regulation of reactive oxygen species biosynthetic process, in RAW 264.7 Cells (PMID 30695037)
- the compound results in increased positive regulation of urine volume, in Urine (PMID 25006961)
- PRKCA gene mutant form inhibits the reaction [the compound results in increased positive regulation of urine volume], in Urine (PMID 25006961)
- [the compound Chloride results in increased abundance of the compound] inhibits the reaction [Dextroamphetamine results in increased protein oxidation], in Prefrontal Cortex, Mitochondria (PMID 31760073)
- [the compound Chloride results in increased abundance of the compound] inhibits the reaction [Dextroamphetamine results in increased protein oxidation], in Prefrontal Cortex, Cytosol (PMID 31760073)
- [the compound Chloride results in increased abundance of the compound] inhibits the reaction [[Dextroamphetamine results in increased reactive oxygen species biosynthetic process] which results in increased abundance of Reactive Oxygen Species], in Prefrontal Cortex, Mitochondria (PMID 31760073)
- [the compound Chloride results in increased abundance of the compound] inhibits the reaction [[Dextroamphetamine results in increased reactive oxygen species biosynthetic process] which results in increased abundance of Reactive Oxygen Species], in Prefrontal Cortex, Cytosol (PMID 31760073)
- [the compound Chloride results in increased abundance of the compound] inhibits the reaction [Dextroamphetamine affects regulation of mitochondrial membrane potential], in Prefrontal Cortex, Mitochondria (PMID 31760073)
- [the compound co-treated with sulforaphane] inhibits the reaction [Kainic Acid results in increased response to oxidative stress], in Hippocampus (PMID 18619545)
- the compound results in increased response to oxidative stress, in Kidney (PMID 18187119)
- NFE2L2 gene mutant form inhibits the reaction [[the compound co-treated with sulforaphane] inhibits the reaction [Kainic Acid results in increased response to oxidative stress]], in Hippocampus (PMID 18619545)
- [the compound Chloride results in increased abundance of the compound] inhibits the reaction [Dextroamphetamine results in decreased succinate dehydrogenase (ubiquinone) activity], in Prefrontal Cortex, Mitochondria (PMID 31760073)

Compound: Lithium (MeSH D008094)
